A KEGG ortholog group

Functional classification
KEGG Orthology (KO) > Brite Hierarchies > Protein families: genetic information processing > Membrane trafficking
Membrane trafficking > Protein recycling > Rab GTPases and associated proteins > Other Rab GTPase associated proteins

This ortholog is fer-1-like protein 5.
KEGG ortholog K22126
Symbol: FER1L5

Genes in model organisms
Homo sapiens (human): FER1L5
Mus musculus (house mouse): Fer1l5
Rattus norvegicus (rat): Fer1l5

References
Posey AD Jr et al. Endocytic recycling proteins EHD1 and EHD2 interact with fer-1-like-5 (Fer1L5) and mediate myoblast fusion. J Biol Chem 286:7379-88 (2011) doi:10.1074/jbc.M110.157222
